# two-component system, NarL family, response regulator DesR
KEGG ortholog K07693
Symbol: desR

Pathways
- Two-component system (map02020)

Functional classification
- KEGG Orthology (KO) > Brite Hierarchies > Protein families: signaling and cellular processes > Two-component system
- Two-component system > NarL family > DesK-DesR (membrane lipid fluidity regulation)

Genes in model organisms
- Bacillus subtilis subsp. subtilis 168: desR, yvfU

Cross-references
- COG: COG2197
- GO: 0000156

References
- Cybulski LE et al. Mechanism of membrane fluidity optimization: isothermal control of the Bacillus subtilis acyl-lipid desaturase. Mol Microbiol 45:1379-88 (2002) doi:10.1046/j.1365-2958.2002.03103.x
